# thymidine kinase
KEGG ortholog K00857
Symbol: tdk, TK
EC: 2.7.1.21

Reactions catalysed
ATP + Thymidine <=> ADP + dTMP (R01567)
ATP + Deoxyuridine <=> ADP + dUMP (R02099)
5-Fluorodeoxyuridine + ATP <=> 5-Fluorodeoxyuridine monophosphate + ADP (R08233)

Pathways
Pyrimidine metabolism (map00240)
Drug metabolism - other enzymes (map00983)
Metabolic pathways (map01100)
Nucleotide metabolism (map01232)

Diseases
Mitochondrial DNA depletion syndrome (H00469)
Autosomal recessive progressive external ophthalmoplegia (H01395)

Functional classification
Enzymes > 2. Transferases > 2.7  Transferring phosphorus-containing groups > 2.7.1  Phosphotransferases with an alcohol group as acceptor > 2.7.1.21  thymidine kinase

Genes in model organisms
Homo sapiens (human): TK1, TK2
Mus musculus (house mouse): Tk1, Tk2
Caenorhabditis elegans (nematode): thk-1
Arabidopsis thaliana (thale cress): TK1a, TK1b
Escherichia coli K-12 MG1655: tdk
Bacillus subtilis subsp. subtilis 168: tdk
Rattus norvegicus (rat): Tk1, Tk2
Danio rerio (zebrafish): tk1, tk2
Oryza sativa japonica (Japanese rice): TK

Cross-references
COG: COG1435
GO: 0004797

References
Johansson M and Karlsson A. Cloning of the cDNA and chromosome localization of the gene for human thymidine kinase 2. J Biol Chem 272:8454-8 (1997) PMID:9079672
